HSPB2
Organism: Homo sapiens
Identifier: Q16082
Protein name: Heat shock protein beta-2

Regulation collected from pathway and interaction resources:
DMPK (Myotonin-protein kinase) acts on HSPB2 [HINT, HPRD, Lit-BM-17, PhosphoPoint, SPIKE; PMID 10625651, 9490724, 16713569]
HSPB8 (Heat shock protein beta-8) acts on HSPB2 [BioGRID, HINT, Lit-BM-17, PhosphoPoint, SPIKE; PMID 11342557, 14594798, 17145710]
CLK4 (Dual specificity protein kinase CLK4) acts on HSPB2 [HPRD, PhosphoPoint; PMID 12705895]
MAPKAPK2 (MAP kinase-activated protein kinase 2) activates HSPB2 [SPIKE; PMID 18266962]
MAPKAPK3 (MAP kinase-activated protein kinase 3) activates HSPB2 [SPIKE; PMID 18266962]
RPS6KA5 (Ribosomal protein S6 kinase alpha-5) acts on HSPB2 [HPRD, PhosphoPoint; PMID 9687510]
Signalling regulators without a cited paper, each inhibits HSPB2: IFNG [Wang]
Signalling regulators without a cited paper, each activates HSPB2: MAPK14 [KEGG]; MAPKAPK5, PRKD1 [Wang]
AR (Androgen receptor) regulates transcription of HSPB2 [HTRIdb; PMID 20610535]
NR3C1 (Glucocorticoid receptor) induces transcription of HSPB2 [ExTRI, GEREDB, NTNU.Curated; PMID 17939115]
hsa-miR-17-5p targets the mRNA of HSPB2 [miRTarBase; PMID 20209605, 35154459]
Small molecules without a cited paper, each acts on HSPB2: 126941, 2733526, 36462, 387447, 5978 [CancerDrugsDB]
Binding partners, no direction known: BAG3 [HINT, HuRI, IntAct; PMID 33961781, 32296183]; CRYAB [HINT, Lit-BM-17; PMID 10625651, 12601044, 23188086, 23532854, 26465331]; HSPB2 [HINT, Lit-BM-17; PMID 10625651, 26465331, 29969581]; HSPB3 [HINT, HPRD; PMID 10625651, 29969581]; RFPL3 [HuRI, IntAct; PMID 32296183]

Intercellular roles and location: intracellular
NetPath pathways: Interleukin-1 (IL-1); Leptin